EC 3.1.1.B10: p-coumaroyl esterase (BRENDA)

Protein:
- Neocallimastix sp. MC-2, Acetivibrio thermocellus, Acetivibrio thermocellus ATCC 27405 [Borneman 1990a, Borneman 1991, Herring 2016, Borneman 1990b]
- A0A1D0BQV8; Rhizoctonia solani [Nieter 2017, Siebert 2018]

Substrates and products:
- enzyme degrades primarily unlignified cell walls in leaf blades and stems and shows esterase activity against both the plant cell wall and methyl ester substrates; Neocallimastix sp. MC-2 [Borneman 1990b]
- p-coumaroyl tetrasaccharides isolated from plant cell walls are hydrolyzed at rates similar to that for PAXX, whereas a dimer of PAXX is hydrolyzed at a rate 20fold lower, yielding 4,4'-dihydroxy-alpha-truxillic acid as an end product. Ethyl and methyl p-coumarates are hydrolyzed at very slow rates, if at all. No substrates: coastal Bermuda grass cell walls, acetylxylan, xylan, avicel, carboxymethyl cellulose, 4-nitrophenyl acetate, 4-nitrophenyl glucopyranoside, 4-nitrophenyl xylopyranoside, 4-nitrophenyl arabinofuranoside; Neocallimastix sp. MC-2 [Borneman 1991]
- [5-O-((E)-p-coumaroyl)-alpha-L-arabinofuranosyl]-(1->3)-beta-D-xylopyranosyl-(1->4)-D-xylopyranose + H2O -> alpha-L-arabinofuranosyl-(1->3)-O-beta-D-xylopyranosyl-(1->4)-D-xylopyranose + (2E)-4-hydroxycinnamate (i.e. PAXX); Neocallimastix sp. MC-2 [Borneman 1991]
- [5-O-((E)-p-coumaroyl)-alpha-L-arabinofuranosyl]-(1->3)-beta-D-xylopyranosyl-(1->4)-D-xylopyranose + H2O -> alpha-L-arabinofuranosyl-(1->3)-O-beta-D-xylopyranosyl-(1->4)-D-xylopyranose + (2E)-4-hydroxycinnamate (product: release of trans-p-coumarate follows Michalis-Menten kinetics); Neocallimastix sp. MC-2 [Borneman 1990a]
- [5-O-feruloyl-alpha-L-arabinofuranosyl]-(1->3)-beta-D-xylopyranosyl-(1->4)-D-xylopyranose + H2O -> ferulic acid + alpha-L-arabinofuranosyl-(1->3)-O-beta-D-xylopyranosyl-(1->4)-D-xylopyranose (i.e. FAXX, very low activity); Neocallimastix sp. MC-2 [Borneman 1991]
- bagasse + H2O -> coumaric acid + ?; Acetivibrio thermocellus, Acetivibrio thermocellus ATCC 27405 [Herring 2016]
- beta-D-xylopyranosyl-(1->2)-5-O-[(E)-p-coumaroyl]-alpha-L-arabinofuranosyl-(1->3)-beta-D-xylopyranosyl-(1->4)-D-xylopyranose + H2O -> beta-D-xylopyranosyl-(1->2)-alpha-L-arabinofuranosyl-(1->3)-beta-D-xylopyranosyl-(1->4)-D-xylopyranose + (2E)-4-hydroxycinnamate; Neocallimastix sp. MC-2 [Borneman 1991]
- cell wall ((E)-4-coumaroyl)-polysaccharide + H2O -> (E)-4-coumarate + a cell wall polysaccharide (product: substrate: cell walls of Coastal berrnudagrass shoots); Neocallimastix sp. MC-2 [Borneman 1990b]
- chlorogenic acid + H2O -> ?; Rhizoctonia solani [Nieter 2017]
- chlorogenic acid + H2O -> caffeic acid + (1S,3R,4R)-1,3,4,5-tetrahydroxycyclohexane-1-carboxylic acid; Rhizoctonia solani [Siebert 2018]
- ethyl cinnamate + H2O -> ?; Rhizoctonia solani [Nieter 2017]
- ethyl ferulate + H2O -> ?; Rhizoctonia solani [Nieter 2017]
- methyl caffeate + H2O -> ?; Rhizoctonia solani [Nieter 2017]
- methyl cinnamate + H2O -> ?; Rhizoctonia solani [Nieter 2017]
- methyl ferulate + H2O -> ?; Rhizoctonia solani [Nieter 2017]
- methyl p-coumarate + H2O -> ?; Rhizoctonia solani [Nieter 2017]
- methyl sinapate + H2O -> ?; Rhizoctonia solani [Nieter 2017]
- O-beta-D-xylopyranosyl-(1->4)-O-[5-O-((E)-p-coumaroyl)-alpha-L-arabinofuranosyl(1->3)]-O-beta-D-xylopyranosyl-(1->4)-D-xylopyranose + H2O -> O-beta-D-xylopyranosyl-(1->4)-O-(alpha-L-arabinofuranosyl(1->3))-O-beta-D-xylopyranosyl-(1->4)-D-xylopyranose + (2E)-4-hydroxycinnamate; Neocallimastix sp. MC-2 [Borneman 1991]
- switchgrass + H2O -> coumaric acid + ?; Acetivibrio thermocellus, Acetivibrio thermocellus ATCC 27405 [Herring 2016]

Inhibitors (-):
- Co2+ (5 mM, 23% inhibition); Neocallimastix sp. MC-2 [Borneman 1991]
- Cu2+ (5 mM, 16% inhibition); Neocallimastix sp. MC-2 [Borneman 1991]
- dithiothreitol (10 mM, 26% inhibition); Neocallimastix sp. MC-2 [Borneman 1991]
- Fe2+ (1 mM, 19% inhibition); Neocallimastix sp. MC-2 [Borneman 1991]
- Hg2+ (1 mM, 58% inhibition); Neocallimastix sp. MC-2 [Borneman 1991]
- NaCl (150 mM, 15% inhibition); Neocallimastix sp. MC-2 [Borneman 1991]
- SDS (0.1%, 85% inhibition); Neocallimastix sp. MC-2 [Borneman 1991]

KM:
- 0.0132 mM for [5-O-((E)-p-coumaroyl)-alpha-L-arabinofuranosyl]-(1->3)-beta-D-xylopyranosyl-(1->4)-D-xylopyranose (pH 7.5, 30°C); Neocallimastix sp. MC-2 [Borneman 1990a]
- 0.0183 mM for chlorogenic acid (pH 6.0, 37°C); Rhizoctonia solani [Nieter 2017]
- 0.0194 mM for [5-O-((E)-p-coumaroyl)-alpha-L-arabinofuranosyl]-(1->3)-beta-D-xylopyranosyl-(1->4)-D-xylopyranose (pH 7.2, 40°C); Neocallimastix sp. MC-2 [Borneman 1991]
- 0.0285 mM for methyl caffeate (pH 6.0, 37°C); Rhizoctonia solani [Nieter 2017]
- 0.0358 mM for methyl p-coumarate (pH 6.0, 37°C); Rhizoctonia solani [Nieter 2017]

kcat:
- 20 s-1 for methyl caffeate (pH 6.0, 37°C); Rhizoctonia solani [Nieter 2017]
- 29.3 s-1 for chlorogenic acid (pH 6.0, 37°C); Rhizoctonia solani [Nieter 2017]
- 33.1 s-1 for methyl p-coumarate (pH 6.0, 37°C); Rhizoctonia solani [Nieter 2017]

kcat/KM:
- 1598.4 mM-1 s-1 for chlorogenic acid (pH 6.0, 37°C); Rhizoctonia solani [Nieter 2017]
- 701.8 mM-1 s-1 for methyl caffeate (pH 6.0, 37°C); Rhizoctonia solani [Nieter 2017]
- 925.3 mM-1 s-1 for methyl p-coumarate (pH 6.0, 37°C); Rhizoctonia solani [Nieter 2017]

Specific activity:
- 4.34 µmol/min/mg (O-beta-D-xylopyranosyl-(1->4)-O-[5-O-((E)-p-coumaroyl)-alpha-L-arabinofuranosyl(1->3)]-O-beta-D-xylopyranosyl-(1->4)-D-xylopyranose, pH 7.0, 40°C); Neocallimastix sp. MC-2 [Borneman 1991]
- 4.91 µmol/min/mg (substrate [5-O-((E)-p-coumaroyl)-alpha-L-arabinofuranosyl]-(1->3)-beta-D-xylopyranosyl-(1->4)-D-xylopyranose, pH 7.0, 40°C); Neocallimastix sp. MC-2 [Borneman 1991]
- 6.01 µmol/min/mg (substrate beta-D-xylopyranosyl-(1->2)-5-O-[(E)-p-coumaroyl]-alpha-L-arabinofuranosyl-(1->3)-beta-D-xylopyranosyl-(1->4)-D-xylopyranose, pH 7.0, 40°C); Neocallimastix sp. MC-2 [Borneman 1991]

Function:
- physiological function (cellulase preparations from a mutant strain lacking the scaffoldin cipA still show activity, though diminished. Deletion of all three proteins in Clostridium thermocellum with ferulic acid esterase domains, either singly or in combination, does not eliminate the activity); Acetivibrio thermocellus [Herring 2016]
- physiological function (the purified esterase releases p-coumaroyl groups from finely, but not coarsely, ground plant cell walls, and this activity is enhanced by the addition of xylanase and other cell wall-degrading enzymes); Neocallimastix sp. MC-2 [Borneman 1991]

Expression:
- isolate MC-2 produces substantially greater amounts of feruloyl and p-coumaroyl esterase when the growth substrate contains higher levels of saponifiable ferulic and p-coumaric acids; Neocallimastix sp. MC-2 [Borneman 1990b]

Localisation:
- extracellular; Neocallimastix sp. MC-2, Rhizoctonia solani [Borneman 1991, Borneman 1990b, Nieter 2017]

Source tissue:
- submerged cultures of Rhizoctonia solani grown in the presence of sugar beet pectin or Tween 80; Rhizoctonia solani [Nieter 2017]

Subunits:
- dimer (2 * 5800, SDS-PAGE); Neocallimastix sp. MC-2 [Borneman 1991]

Molecular weight:
- 11000 Da (PAGE); Neocallimastix sp. MC-2 [Borneman 1991]
- 5800 Da (2 * 5800, SDS-PAGE); Neocallimastix sp. MC-2 [Borneman 1991]

pH optimum:
- 6 (substrate: methyl ferulate); Rhizoctonia solani [Nieter 2017]
- 7.2; Neocallimastix sp. MC-2 [Borneman 1991]
- 7.5; Neocallimastix sp. MC-2 [Borneman 1990a]

pH range:
- 4-7 (the enzyme retaines more than 50% residual activity in the pH range 4.0-7.0. At pH 7.5 less than 10% residual activity is detected, while no activity is found at pH 8.0, substrate: methyl ferulate); Rhizoctonia solani [Nieter 2017]

Temperature optimum:
- 30 °C; Rhizoctonia solani [Nieter 2017]
- 40 °C (assay at); Neocallimastix sp. MC-2 [Borneman 1991]
- 50 °C; Neocallimastix sp. MC-2 [Borneman 1990a]

Temperature range:
- 20-40 °C (20°C: about 75% of maximal activity, 40°C: about 60% of maximal activity. The enzyme still possesses more than 80% residual activity at 37°C, activity decreases drastically above 40°C, reaching a plateau of approximately 10% activity between 50°C and 90°C); Rhizoctonia solani [Nieter 2017]

pI:
- 4.7 (isoelectric focusing); Neocallimastix sp. MC-2 [Borneman 1991]

pH stability:
- 5-8.5; Neocallimastix sp. MC-2 [Borneman 1991]

Thermal stability:
- 30 °C (1 h, 55% residual activity); Rhizoctonia solani [Nieter 2017]
- 40 °C (1 h, activity is almost lost); Rhizoctonia solani [Nieter 2017]
- 40 °C (6 h, more than 90% activity); Neocallimastix sp. MC-2 [Borneman 1991]

Storage:
- -80°C, 5% (w/v) betaine, 150 mM NaCl, 0.02% (w/v) NaN3, 1 mM EDTA, 1 mM PMSF, 15% v/v glycerol, 1 month, 40% loss of activity; Neocallimastix sp. MC-2 [Borneman 1991]

Organic solvents:
- Glycerol (15% V/V, 12% increase in activity); Neocallimastix sp. MC-2 [Borneman 1991]

Cloning:
- heterologously expressed in Pichia pastoris. Recombinant enzyme production on the 5-L bioreactor scale exceeds the productivity of the wild type strain by a factor of 800; Rhizoctonia solani [Nieter 2017]

Purification:
- purification from culture medium; Neocallimastix sp. MC-2 [Borneman 1991]

Application:
- analysis (assay for catalytic activity using reverse-phase HPLC analysis of 4-coumaric acid released. As little as 100 ng of acid can be determined); Neocallimastix sp. MC-2 [Borneman 1990a]
- food industry (the enzyme is used to decrease 5-O-chlorogenic acid content in coffee powder. As chlorogenic acids are suspected to cause stomach irritating effects in sensitive people, the enzyme treatment offers a technically feasible approach to improve the quality of coffee beverages by reducing 5-O-chlorogenic acid concentration without significantly affecting the aroma and taste profile); Rhizoctonia solani [Siebert 2018]

Names used:
- FAE3; Rhizoctonia solani [Nieter 2017]
- RspCAE; Rhizoctonia solani [Siebert 2018]

References:
[Borneman 1990a] Borneman, W.S.; Hartley, R.D.; Himmelsbach, D.S.; Ljungdahl, L.G. Assay for trans-p-coumaroyl esterase using a specific substrate from plant cell walls (1990), Anal. Biochem., 190, 129-133.
[Borneman 1991] Borneman, W.S.; Ljungdahl, L.G.; Hartley, R.D.; Akin, D.E. Isolation and characterization of p-coumaroyl esterase from the anaerobic fungus Neocallimastix strain MC-2 (1991), Appl. Environ. Microbiol., 57, 2337-2344.
[Herring 2016] Herring, C.D.; Thorne, P.G.; Lynd, L.R. Clostridium thermocellum releases coumaric acid during degradation of untreated grasses by the action of an unknown enzyme (2016), Appl. Microbiol. Biotechnol., 100, 2907-2915.
[Borneman 1990b] Borneman, W.S.; Hartley, R.D.; Morrison, H.; Akin, D.E.; Ljungdahl, L.G. Feruloyl and p-coumaroyl esterase from anaerobic fungi in relation to plant cell wall degradation (1990), Appl. Microbiol. Biotechnol., 33, 345-351.
[Nieter 2017] Nieter, A.; Kelle, S.; Linke, D.; Berger, R.G. A p-coumaroyl esterase from Rhizoctonia solani with a pronounced chlorogenic acid esterase activity (2017), New Biotechnol., 37, 153-161 .
[Siebert 2018] Siebert, M.; Berger, R.G.; Nieter, A. Enzymatic mitigation of 5-O-chlorogenic acid for an improved digestibility of coffee (2018), Food Chem., 258, 124-128 .